# TetR/AcrR family transcriptional regulator, repressor of the mexAB-oprM multidrug resistance operon
KEGG ortholog K18135
Symbol: nalD

[Pathways]
- beta-Lactam resistance (map01501)

[Functional classification]
- KEGG Orthology (KO) > Brite Hierarchies > Protein families: genetic information processing > Transcription factors
- Transcription factors > Prokaryotic type > Helix-turn-helix > TetR/AcrR family

[Genes in model organisms]
- Pseudomonas aeruginosa PAO1: nalD

[Cross-references]
- COG: COG1309

[References]
- Morita Y et al. nalD encodes a second repressor of the mexAB-oprM multidrug efflux operon of Pseudomonas aeruginosa. J Bacteriol 188:8649-54 (2006) doi:10.1128/JB.01342-06
